Pathway: dimethylallyl diphosphate biosynthesis
Organism: Gluconobacter oxydans (strain 621H) (Gluconobacter suboxydans)

Class: Isoprenoid biosynthesis

Sub-pathway: dimethylallyl diphosphate from (2E)-4-hydroxy-3-methylbutenyl diphosphate
Step 1 of 1: 4-hydroxy-3-methylbut-2-enyl diphosphate reductase, gene ispH (GOX0179), UniProt Q5FUH7, EC 1.17.7.4
  isopentenyl diphosphate + 2 oxidized [2Fe-2S]-[ferredoxin] + H2O = (2E)-4-hydroxy-3-methylbut-2-enyl diphosphate + 2 reduced [2Fe-2S]-[ferredoxin] + 2 H(+) [RHEA:24488]
  dimethylallyl diphosphate + 2 oxidized [2Fe-2S]-[ferredoxin] + H2O = (2E)-4-hydroxy-3-methylbut-2-enyl diphosphate + 2 reduced [2Fe-2S]-[ferredoxin] + 2 H(+) [RHEA:24825]
  Cofactors: [4Fe-4S] cluster
  Evidence for the pathway: by sequence model
